Ligand: Lrp1b
Organism: Mus musculus
Protein name: Low-density lipoprotein receptor-related protein 1B

Receptors in cell-cell communication lists:
- Plaur (Urokinase plasminogen activator surface receptor): listed by Baccin 2020, Cain 2020, LIANA mouse consensus, Skelly 2018; membrane ligand; curators' verdict: correct; PMID 11384978, 12194987